Candidate Homo sapiens genes, from OCR of the figure and alias matching: IRS1, FOXO1, LOX
Candidate Mus musculus genes, from OCR of the figure and alias matching: fa, Foxo1, Lox

Caption: Integration of metabolic and fatty acids (FAs) metabolizing enzymes pathway in mitochondrial dysregulation, fibrotic hypertrophy, and chronic inflammation.
Paper: Metabolic and Biochemical Stressors in Diabetic Cardiomyopathy. Vasundhara Kain, et al. Front Cardiovasc Med. 2017;4:31. PMC5449449, F2
Pathway figure: Integration of metabolic and fatty acids (FAs) metabolizing enzymes pathway in mitochondrial dysregulation, fibrotic hypertrophy, and chronic inflammation
